A lipid-related gene of Mus musculus (LIPID MAPS Proteome Database).

Function: Plays a critical role in the sodium-dependent reabsorption of bile acids from the lumen of the small intestine. Plays a key role in cholesterol metabolism (By similarity). {ECO:0000250}.
Similarity: Belongs to the bile acid:sodium symporter (BASS) (TC 2.A.28) family. {ECO:0000305}.
Subcellular Location: Membrane {ECO:0000250}; Multi-pass membrane protein {ECO:0000250}.
Subunit: Monomer and homodimer. {ECO:0000250}.
KEGG pathways: Bile secretion
Reactome pathways: Bile acid and bile salt metabolism; Recycling of bile acids and salts
GO function: bile acid:sodium symporter activity (IEA)
GO component: apical plasma membrane (IDA); integral component of membrane (IEA); microvillus (IDA); nucleus (IEA); proteasome complex (IEA)
Domains: Bile acid:sodium symporter; Bile acid:sodium symporter/arsenical resistance protein Acr3

This is Slc10a2, solute carrier family 10, member 2 (Mus musculus).